Reaction: 3-oxochol-4-en-24-oyl-CoA (MNXM10109) + NAD(+) (MNXM8) = NADH (MNXM10) + 3-oxochol-4,6-dien-24-oyl-CoA (MNXM163192) + H(+) (MNXM1)
Mass and charge balanced.
Compounds:
- 3-oxochol-4-en-24-oyl-CoA (MNXM10109; chebi:86412), C45H66N7O18P3S, charge -4, SMILES C[C@H](CCC(=O)SCCNC(=O)CCNC(=O)[C@H](O)C(C)(C)COP(=O)([O-])OP(=O)([O-])OC[C@H]1O[C@@H](N2C=NC3=C2N=CN=C3N)[C@H](O)[C@@H]1OP(=O)([O-])[O-])[C@H]1CC[C@H]2[C@@H]3CCC4=CC(=O)CC[C@]4(C)[C@H]3CC[C@]12C
- NAD(+) (MNXM8; chebi:57540), C21H26N7O14P2, charge -1, SMILES NC(=O)C1=CC=C[N+]([C@@H]2O[C@H](COP(=O)([O-])OP(=O)([O-])OC[C@H]3O[C@@H](N4C=NC5=C4N=CN=C5N)[C@H](O)[C@@H]3O)[C@@H](O)[C@H]2O)=C1
- NADH (MNXM10; chebi:57945), C21H27N7O14P2, charge -2, SMILES NC(=O)C1=CN([C@@H]2O[C@H](COP(=O)([O-])OP(=O)([O-])OC[C@H]3O[C@@H](N4C=NC5=C4N=CN=C5N)[C@H](O)[C@@H]3O)[C@@H](O)[C@H]2O)C=CC1
- 3-oxochol-4,6-dien-24-oyl-CoA (MNXM163192; chebi:140634), C45H64N7O18P3S, charge -4, SMILES C[C@H](CCC(=O)SCCNC(=O)CCNC(=O)[C@H](O)C(C)(C)COP(=O)([O-])OP(=O)([O-])OC[C@H]1O[C@@H](N2C=NC3=C2N=CN=C3N)[C@H](O)[C@@H]1OP(=O)([O-])[O-])[C@H]1CC[C@H]2[C@@H]3C=CC4=CC(=O)CC[C@]4(C)[C@H]3CC[C@]12C
- H(+) (MNXM1; mnx:PROTON), H, charge 1, SMILES [H+]

The same reaction in each source database:
- KEGG: 3-Oxochol-4-en-24-oyl-CoA + NAD+ <=> 3-Oxochola-4,6-dien-24-oyl-CoA + NADH + H+
- MetaCyc: 3-oxochol-4-en-24-oyl-CoA + NAD+ <= 3-oxochol-4,6-dien-24-oyl-CoA + NADH + H+
- Rhea: 3-oxochol-4-en-24-oyl-CoA + NAD(+) = 3-oxochol-4,6-dien-24-oyl-CoA + NADH + H(+)
- ModelSEED: NAD + 3-oxochol-4-en-24-oyl-CoA = NADH + H+ + 3-oxo-delta4,6-7-deoxy-chenodeoxycholoyl-CoA

Names: 3-oxochol-4-en-24-oyl-CoA Delta6-oxidoreductase; 3-dehydro-bile acid Delta(4,6)-reductase
EC numbers: 1.3.1.114 (3-dehydro-bile acid Delta(4,6)-reductase)
Source identifiers: KEGG R12106, MetaCyc RXN-17402, Rhea 56648, ModelSEED rxn40619
MetaNetX MNXR120891
